Organism: Homo sapiens
Source: CollecTRI2
Regulator class: DNA-binding transcription factor
Content: signed links from curated resources and from text mining of abstracts (ExTRI2); counts in brackets are statements of an increase or a decrease

Activated targets (3):
- GHRH (growth hormone releasing hormone): ExTRI2, GOA, GEREDB (7 up, 0 down); PMID 11731616, 8631293, 25580562
- INS (insulin): ExTRI2; PMID 18274620
- GAS1 (growth arrest specific 1): ExTRI2; PMID 10373305

Repressed targets (1):
- GSX2 (GS homeobox 2): ExTRI2; PMID 21205889

Targets with no sign in the literature, given a positive sign by the database's default rules (1):
- GSS (glutathione synthetase): ExTRI2; PMID 21668606

Regulator: GSX1 (GS homeobox 1)
